MNXR171443: (R)-3-(aryl)lactoyl-CoA hydro-lyase

Reaction: (E)-3-(indol-3-yl)acryloyl-CoA (MNXM1100382) + H2O (WATER) = (R)-3-(indol-3-yl)lactoyl-CoA (MNXM1100727)
Mass and charge balanced.
EC numbers: 4.2.1.175 ((R)-3-(aryl)lactoyl-CoA dehydratase); 4.2.1.bt

The same reaction in each source database:
- KEGG R12489 ((R)-3-(aryl)lactoyl-CoA hydro-lyase): (R)-3-(Indol-3-yl)lactoyl-CoA <=> 3-(Indol-3-yl)acryloyl-CoA + H2O
- MetaCyc RXN-19896: (R)-3-(indol-3-yl)lactoyl-CoA => 3-(indol-3-yl)acryloyl-CoA + H2O
- Rhea 60112: (R)-3-(indol-3-yl)lactoyl-CoA = (E)-3-(indol-3-yl)acryloyl-CoA + H2O
- ModelSEED rxn40939: (R)-3-(indol-3-yl)lactoyl-CoA = H2O + 3-(indol-3-yl)acryloyl-CoA
